ribonucleoside-diphosphate reductase beta chain
KEGG ortholog K00526
Symbol: nrdB, nrdF
EC: 1.17.4.1

[Reactions catalysed]
  dADP + Thioredoxin disulfide + H2O <=> Thioredoxin + ADP (R02017)
  dUDP + Thioredoxin disulfide + H2O <=> Thioredoxin + UDP (R02018)
  dGDP + Thioredoxin disulfide + H2O <=> GDP + Thioredoxin (R02019)
  dCDP + Thioredoxin disulfide + H2O <=> Thioredoxin + CDP (R02024)

[Pathways]
  Purine metabolism (map00230)
  Pyrimidine metabolism (map00240)
  Metabolic pathways (map01100)
  Nucleotide metabolism (map01232)

[Modules]
  Deoxyribonucleotide biosynthesis, ADP/GDP/CDP/UDP => dATP/dGTP/dCTP/dUTP (M00053)
  Pyrimidine deoxyribonucleotide biosynthesis, UDP => dTTP (M00938)

[Functional classification]
  KEGG Orthology (KO) > Brite Hierarchies > Protein families: genetic information processing > DNA repair and recombination proteins
  Enzymes > 1. Oxidoreductases > 1.17  Acting on CH or CH2 groups > 1.17.4  With a disulfide as acceptor > 1.17.4.1  ribonucleoside-diphosphate reductase
  DNA repair and recombination proteins > Prokaryotic type > Other factors with a suspected DNA repair function > Modulation of nucleotide pools

[Genes in model organisms]
  Escherichia coli K-12 MG1655: nrdB, nrdF
  Bacillus subtilis subsp. subtilis 168: nrdF
  Mycobacterium tuberculosis H37Rv: nrdB, nrdF1, nrdF2
  Pseudomonas aeruginosa PAO1: nrdB
  Synechocystis sp. PCC 6803: slr0591

[Cross-references]
  COG: COG0208
  GO: 0004748

[References]
  Yang F et al. Characterization of two genes encoding the Mycobacterium tuberculosis ribonucleotide reductase small subunit. J Bacteriol 179:6408-15 (1997) PMID:9335290
  Andersson CS and Hogbom M. A Mycobacterium tuberculosis ligand-binding Mn/Fe protein reveals a new cofactor in a remodeled R2-protein scaffold. Proc Natl Acad Sci U S A 106:5633-8 (2009) doi:10.1073/pnas.0812971106
